Candidate Homo sapiens genes, from OCR of the figure and alias matching: PGM3, GNAL, UAP1

Caption: GlcNAc metabolic pathways in Candida albicans. Catabolic proteins are indicated in red and anabolic proteins are indicated in green. Arrows indicate the direction of the biochemical activity. GlcNAc is transported into the cell by Ngt1 and then phosphorylated by Hxk1. It can then be converted into fructose-6-PO4 and metabolized. Alternatively, GlcNAc-6-PO4 can enter the anabolic pathway and be converted into UDP-GlcNAc, a key building block of cell wall chitin, GPI-anchors on proteins, and N-glycosylation of proteins. Note that cells only synthesize GlcNAc-6-PO4 so the presence of non-phosphorylated GlcNAc can act as a unique signal for the presence of exogenous GlcNAc.
Paper: N-Acetylglucosamine Regulates Morphogenesis and Virulence Pathways in Fungi. Kyunghun Min, et al. J Fungi (Basel). 2020 Mar;6(1):8. PMC7151181, F1
Pathway figure: GlcNAc metabolic pathways in Candida albicans
